MNXR108025: 3'-phosphoadenylylsulfate:desulfoglucosinolate sulfotransferase

Reaction: adenosine 3',5'-bisphosphate (MNXM1103458) + H(+) (MNXM1) + (Z)-glucotropeolin (MNXM734821) = 3'-phosphoadenylyl sulfate (MNXM1104555) + (Z)-desulfoglucotropeolin (MNXM1368753)
Mass and charge balanced.
Compounds:
- adenosine 3',5'-bisphosphate (MNXM1103458; chebi:58343), C10H11N5O10P2, charge -4, SMILES NC1=NC=NC2=C1N=CN2[C@@H]1O[C@H](COP(=O)([O-])[O-])[C@@H](OP(=O)([O-])[O-])[C@H]1O
- H(+) (MNXM1; mnx:PROTON), H, charge 1, SMILES [H+]
- (Z)-glucotropeolin (MNXM734821; chebi:58021), C14H18NO9S2, charge -1, SMILES O=S(=O)([O-])O/N=C(/CC1=CC=CC=C1)S[C@@H]1O[C@H](CO)[C@@H](O)[C@H](O)[C@H]1O
- 3'-phosphoadenylyl sulfate (MNXM1104555; chebi:58339), C10H11N5O13P2S, charge -4, SMILES NC1=NC=NC2=C1N=CN2[C@@H]1O[C@H](COP(=O)([O-])OS(=O)(=O)[O-])[C@@H](OP(=O)([O-])[O-])[C@H]1O
- (Z)-desulfoglucotropeolin (MNXM1368753; chebi:136422), C14H19NO6S, charge 0, SMILES OC[C@H]1O[C@@H](S/C(CC2=CC=CC=C2)=N\O)[C@H](O)[C@@H](O)[C@@H]1O
EC numbers: 2.8.2.24 (aromatic desulfoglucosinolate sulfotransferase)

The same reaction in each source database:
- KEGG R03214 (3'-phosphoadenylylsulfate:desulfoglucosinolate sulfotransferase): 3'-Phosphoadenylyl sulfate + Desulfoglucotropeolin <=> Adenosine 3',5'-bisphosphate + Glucotropaeolin
- MetaCyc RXN-4606: 3'-phosphoadenylyl-sulfate + desulfoglucotropaeolin => adenosine 3',5'-bisphosphate + glucotropaeolin + H+
- Rhea 20281: (Z)-desulfoglucotropeolin + 3'-phosphoadenylyl sulfate = (Z)-glucotropeolin + adenosine 3',5'-bisphosphate + H(+)
- ModelSEED rxn02300 (3'-Phosphoadenylylsulfate:desulfoglucosinolate sulfotransferase; 3'-phosphoadenosine-5'-phosphosulfate:desulfoglucosinolate sulfotransferase; 3'-phosphoadenylyl-sulfate:desulfoglucosinolate sulfotransferase; PAPS-desulfoglucosinolate sulfotransferase; R03214; desulfoglucosinolate sulfotransferase): 3-phosphoadenylylsulfate + Desulfoglucotropeolin = Adenosine 3-5-bisphosphate + H+ + Glucotropeolin
